Relations of Homo sapiens NECAB2 in Comparative Toxicogenomics Database, through Pathway Commons

NECAB2 is affected by Arsenic Trioxide [PMID 20458559]; N(alpha)-methyl-L-tryptophan [PMID 31054353]; acrylamide [PMID 32763439]; aldehyde [PMID 25014914]; benzo[a]pyrene [PMID 26001963, 27901495, 32234424]; bis(2-ethylhexyl) phthalate [PMID 31163220]; butanal [PMID 26079696]; cisplatin [PMID 27392435]; doxorubicin [PMID 30031762]; ethylparaben [PMID 37690743]; pentanal [PMID 26079696]; propanal [PMID 26079696]; rotenone [PMID 29955902]; silicon dioxide [PMID 25895662]; sodium arsenite [PMID 29301061]; sulforaphane [PMID 31838189]; sunitinib [PMID 31533062]; trichostatin A [PMID 24935251]; valproic acid [PMID 17292431, 25979313, 29154799]; zinc sulfate [PMID 19013360].